Caption: mTORC1 has six and mTORC2 has seven protein components. Both complexes have the catalytic mTOR subunit, mLST8, DEPTOR, and the Tti1-Tel2 complex in common. Raptor and PRAS40 are part of mTORC1 whereas Rictor, mSin1 and Protor1/2 are part of mTORC2. mTOR acts as a catalytic serine/threonine kinase while DEPTOR is an inhibitor of mTOR activity. The Tti1-Tel2 complex acts as a scaffolding protein, which regulates the assembly and stability of mTORC1 and mTORC2. mLST8 binds to mTOR near its kinase domain and regulates its function. PRAS40 binds to mTORC1 and acts as an inhibitor of mTORC1 activity. Raptor is a scaffolding protein, and it regulates assembly, localization and substrate binding of mTORC1. Rictor acts as the scaffolding protein in mTORC2 and regulates the assembly and substrate binding of mTORC2. Protor and mSin1 regulate mTORC2's interaction with SGK1. Moreover, mSin1 acts as a scaffolding protein regulating the assembly of mTORC2. Mechanistic target of rapamycin complex 1, mTORC1; mammalian lethal with sec-13 protein 8, mLST8; DEP domain containing mTOR-interacting protein, DEPTOR; Tel2 interacting protein 1, Tti1; telomere maintenance 2, Tel2; regulatory-associated protein of mammalian target of rapamycin, Raptor; proline-rich Akt substrate 40 kDa, PRAS40; rapamycin-insensitive companion of mTOR, Rictor; mammalian stress-activated map kinase-interacting protein 1, mSin1; protein observed with rictor 1 and 2, Protor1/2; serum- and glucocorticoid-regulated kinase 1, SGK1.
Paper: Role of mTORC1-S6K1 signaling pathway in regulation of hematopoietic stem cell and acute myeloid leukemia. Joydeep Ghosh, et al. Exp Hematol. ;50:13-21. PMC5569945, F1
Pathway figure: Role of mTORC1-S6K1 signaling pathway in regulation of hematopoietic stem cell and acute myeloid leukemia
